Fatty acid biosynthesis in Syntrophus aciditrophicus (strain SB)

Class: Lipid metabolism

Member: Acyl carrier protein, gene acpP (SYNAS_01890), UniProt Q2LQM3
  Location: Cytoplasm
  Function: Carrier of the growing fatty acid chain in fatty acid biosynthesis.
  Evidence for the pathway: by sequence model
